2-biosintesis lipopolisacarido in Piscirickettsia salmonis
Subsystem of Fuentealb2016 - Genome-scale metabolic reconstruction (iPF215) of Piscirickettsia salmonis LF-89 (BioModels MODEL1610250000), a genome-scale metabolic model of Piscirickettsia salmonis. It holds 1 reaction.

reaction | equation | compartment | EC | gene rule | PMID
LPS core synthesis a g | 0.2398 core oligosaccharide lipid A → core oligosaccharide lipid A(g) | cytoplasm | - | - | -